Candidate Homo sapiens genes, from OCR of the figure and alias matching: IDO1, KYNU, KMO, ACMSD, QPRT

Caption: The metabolic kynurenine (Kyn) conversion pathway. In addition to being used as building block for protein synthesis, the majority of dietary tryptophan (95%) is catabolized via the Trp→Kyn pathway (red arrows). Within the Kyn pathway, underlined metabolites can cross the blood brain barrier (BBB). IDO1 (and TDO) are highlighted in the black box. 3-HAO, 3-hydroxyanthranilate 3,4-dioxygenase; ACMSD, 2-amino-3-carboxymuconate semialdehyde carboxylase; KAT, kynurenine aminotransferase (I, II, III); KAT, kynurenine aminotransferase (I, II, III); KMO, kynurenine 3-monooxygenase; KYNU, kynureninase; QPRT, quinolinic-acid phosphoribosyl transferase.
Paper: Quantification of IDO1 enzyme activity in normal and malignant tissues. Lijie Zhai, et al. Methods Enzymol. ;629:235-256. PMC7347075, F1
Pathway figure: Metabolic kynurenine (Kyn) conversion pathway
